Sim1 (single-minded family bHLH transcription factor 1)
Mus musculus, TRRUST v2

Content: regulatory links found by sentence-based text mining and checked by hand

Activated targets (1):
- Pou3f2 (POU domain, class 3, transcription factor 2): PMID 9784500
